S-anthraniloyl-L-cysteinyl-[PqsD protein] (cpd42320) in ModelSEED biochemistry

Formed in:
- Anthranilyl-CoA + L-cysteinyl-[PqsD protein] <=> CoA + S-anthraniloyl-L-cysteinyl-[PqsD protein] (rxn52966)
Consumed in:
- H+ + Malonyl-CoA + S-anthraniloyl-L-cysteinyl-[PqsD protein] <=> CO2 + (2-aminobenzoyl)acetyl-CoA + L-cysteinyl-[PqsD protein] (rxn50829)